Automatic matches of the figure's words to Homo sapiens gene names (unchecked): KIF7, SMO, SUFU, CUL3, FOXF2, SPOP
Automatic matches of the figure's words to Mus musculus gene names (unchecked): Kif7, Smo, Sufu, Cul3, Foxf2, Spop

Caption: (A) Inactive signaling: In the absence of Hh ligands, PTCH precludes SMO localization to the cytomembrane and represses SMO activity. As a result, GLI cannot be separated from SUFU in the cytoplasm. Subsequently, GLI is processed into transcriptional repressors (GLI-R) by PKA- or CK1-dependent phosphorylation and proteasome. GLI-R, which has been translocated into the nucleus, cannot perform transcriptional functions. (B) Active signaling: once the Hh ligands bind to PTCH receptors on the cell membrane, the inhibitory effect of PTCH on SMO is abrogated. A protein complex containing KIF7 and SUFU bound to GLI zinc-finger transcription factors is dynamically transported to the activated SMO. Active SMO promotes release of GLI proteins from SUFU, resulting in nuclear accumulation of active GLI (GLI-A) and activation of FOXF2, the transcriptional target of Hh-GLI pathway. SUFU is degraded by Cullin-3 (Cul3) - or speckle type BTB/POZ protein (Spop) -dependent ubiquitylation.
Paper: The regulatory roles and mechanisms of the transcription factor FOXF2 in human diseases. Qiong Wu, et al. PeerJ. 2021;9:e10845. PMC7934645, F3
Pathway figure: Regulatory roles and mechanisms of the transcription factor FOXF2 in human diseases
